Pathway figure: The pathway followed by the uremic metabolites (TMAO, p-cresyl sulfate, and indoxyl sulfate) in the setting of the uremic milieu, characteristic to CKD
Paper: Inflammation-Related Mechanisms in Chronic Kidney Disease Prediction, Progression, and Outcome. Simona Mihai, et al. J Immunol Res. 2018;2018:2180373. PMC6146775, Figure 1

Caption: The pathway followed by the uremic metabolites (TMAO, p-cresyl sulfate, and indoxyl sulfate) in the setting of the uremic milieu, characteristic to CKD. The dysbiosis of gut microbiota contributes to the establishment of a proteolytic fermentation pattern, by enhancing the bacteria types that produce uremic toxins.
